Menaquinone biosynthesis in Bacillus subtilis (strain 168)

Class: Quinol/quinone metabolism

Member: 1,4-dihydroxy-2-naphthoyl-CoA synthase, gene menB (BSU30800), UniProt P23966, EC 4.1.3.36
  2-succinylbenzoyl-CoA + H(+) = 1,4-dihydroxy-2-naphthoyl-CoA + H2O [RHEA:26562] PMID:20643650
  Cofactors: hydrogencarbonate
  Evidence for the pathway: by sequence model
Member: o-succinylbenzoate synthase, gene menC (BSU30780), UniProt O34514, EC 4.2.1.113
  (1R,6R)-6-hydroxy-2-succinyl-cyclohexa-2,4-diene-1-carboxylate = 2-succinylbenzoate + H2O [RHEA:10196] PMID:10194342
  Cofactors: a divalent metal cation
  Evidence for the pathway: by similarity
Member: 2-succinyl-5-enolpyruvyl-6-hydroxy-3-cyclohexene-1-carboxylate synthase, gene menD (BSU30820), UniProt P23970, EC 2.2.1.9
  isochorismate + 2-oxoglutarate + H(+) = 5-enolpyruvoyl-6-hydroxy-2-succinyl-cyclohex-3-ene-1-carboxylate + CO2 [RHEA:25593]
  Cofactors: Mg(2+), Mn(2+), thiamine diphosphate
  Evidence for the pathway: by sequence model
Member: 2-succinylbenzoate--CoA ligase, gene menE (BSU30790), UniProt P23971, EC 6.2.1.26
  2-succinylbenzoate + ATP + CoA = 2-succinylbenzoyl-CoA + AMP + diphosphate [RHEA:17009] PMID:26276389, PMID:27933791, PMID:28559280
  Regulation: Acetylation at Lys-471 by AcuA may inhibit activity (PubMed:39422507). Deacetylation by SIR2-homolog deacetylase probably reactivates the enzyme activity (PubMed:39422507).
  Evidence for the pathway: by sequence model
Member: Isochorismate synthase MenF, gene menF (BSU30830), UniProt P23973, EC 5.4.4.2
  chorismate = isochorismate [RHEA:18985]
  Cofactors: Mg(2+)
  Function: Catalyzes the conversion of chorismate to isochorismate.
  Evidence for the pathway: by sequence model
Member: Putative 2-succinyl-6-hydroxy-2,4-cyclohexadiene-1-carboxylate synthase, gene menH (BSU30810), UniProt P23974, EC 4.2.99.20
  5-enolpyruvoyl-6-hydroxy-2-succinyl-cyclohex-3-ene-1-carboxylate = (1R,6R)-6-hydroxy-2-succinyl-cyclohexa-2,4-diene-1-carboxylate + pyruvate [RHEA:25597]
  Evidence for the pathway: by sequence model

Sub-pathway: menaquinol from 1,4-dihydroxy-2-naphthoate
Step 1 of 2: 1,4-dihydroxy-2-naphthoate octaprenyltransferase, gene menA (BSU38490), UniProt P39582, EC 2.5.1.74
  an all-trans-polyprenyl diphosphate + 1,4-dihydroxy-2-naphthoate + H(+) = a 2-demethylmenaquinol + CO2 + diphosphate [RHEA:26478]
  Location: Cell membrane; Multi-pass membrane protein
  Evidence for the pathway: by sequence model
Step 2 of 2: Demethylmenaquinone methyltransferase, gene menG (BSU22750), UniProt P31113, EC 2.1.1.163
  a 2-demethylmenaquinol + S-adenosyl-L-methionine = a menaquinol + S-adenosyl-L-homocysteine + H(+) [RHEA:42640]
  Evidence for the pathway: by sequence model
